Type: protein
Organism: Homo sapiens

Targets:
- [this protein] up-regulates Excitatory_synaptic_transmission (phenotype) (indirect). PMID 30849329
- [this protein] up-regulates the quantity of calcium(2+) (small molecule) by relocalization. PMID 30849329

Regulator: CACNA1C
Identifier: Q13936
Protein name: Voltage-dependent L-type calcium channel subunit alpha-1C